Organisms with evidence: Carpobrotus acinaciformis, Portulaca grandiflora, Papaver somniferum, Mirabilis jalapa, Cleretum bellidiforme, Oxybasis rubra, Celosia cristata
Source: PlantCyc 17.0

Reactions in order:
1. dopamine + dioxygen => dopamine quinone + H2O (EC 1.10.3)
   no enzyme is linked to this step in the database
2. dopamine quinone + a reduced two electron carrier => 2-descarboxy-cyclo-dopa + an oxidized electron carrier + H+ (spontaneous)
3. 2-descarboxy-cyclo-dopa + betalamate + H+ + an oxidized electron carrier => 2-descarboxy-betanidin + H2O + a reduced two electron carrier (spontaneous)
4. H+ + L-dopa => dopamine + CO2 (EC 4.1.1.28)
   enzyme: dopa decarboxylase [Papaver somniferum], encoded by TYDC2; evidence: PMID 7929401, 7766394, 12242361. Note: The cDNA encoding a tyrosine/dopa decarboxylase (TYDC2) has been identified in Papaver somniferum and partially characterized. TYDC2 represents a member of two isoform gene subclasses (compare TYDC1) that differ in more than 25% of the amino acid sequence but express a very similar catalytic activity. The molecular function of dopa decarboxylase has been confirmed by recombinant expression of the enzyme in E. coli. Although the dopa decarboxylase is involved in the restricted biosynthesis of isoquinoline alkaloids for certain plant families (see also secologanin and strictosidine biosynthesis) TYDC activities are widely found across the plant kingdom (Facchini et al. 1995 - 7766394). The TYDC2 gene was mostly expressed in stems of Papaver somniferum in contrast to TYDC1 being expressed in roots. TYDC2 accepted both tyrosine and dopa and converted them with equal efficiency to tyramine and dopamine, respectively. However, TYDC2 showed a somewhat lower specific activity than TYDC1 resulting in a lower accumulation of both products when expressed in bacterial cultures.
   enzyme: dopa decarboxylase [Papaver somniferum], encoded by TYDC1. Note: Tyrosine/dopa decarboxylase (TYDC) is encoded by a family of 10-15 genes in Opium poppy. Although the genes are differentially expressed in tissue and temporal manners, the catalytic activities of the different isoforms are similar. TYDC1, TYDC2 and TYDC5 expressed in E.coli have specific enzymatic activities towards dopa and tyrosine, whereas tryptophan and phenylalanine are not accepted. In poppy plants, the highest transcripts level and enzyme activities are in mature roots.
5. S-adenosyl-L-methionine + dopamine => H+ + S-adenosyl-L-homocysteine + 3-methoxytyramine (EC 2.1.1.6)
   no enzyme is linked to this step in the database
6. 3-methoxytyramine + betalamate => H+ + betaxanthin + H2O (spontaneous)
7. dopamine + betalamate => miraxanthin V + H2O + H+ (EC 3.5.99; spontaneous)
   follows step 4
8. L-tyrosine + betalamate => H+ + portulacaxanthin II + H2O (spontaneous)
9. portulacaxanthin II + dioxygen + L-ascorbate => dopaxanthin + H2O + dehydroascorbate (EC 1.14.17)
   no enzyme is linked to this step in the database
10. L-dopa + betalamate => H+ + dopaxanthin + H2O (spontaneous)
11. dopaxanthin + dioxygen => dopaxanthin quinone + H2O (EC 1.10.3)
   no enzyme is linked to this step in the database
   follows step 9
12. H+ + dopaxanthin quinone => betanidin (spontaneous)
13. cyclo-dopa 5-O-glucoside + UDP-α-D-glucuronate => H+ + cyclo-dopa glucuronosyl glucoside + UDP (EC 2.4.1)
   enzyme: UDP-glucuronic acid: cyclo-DOPA 5-glucoside glucuronosyltransferase [Celosia cristata], gene not recorded; evidence: PMID 16247652. Note: The enzyme activity of UDP-glucuronic acid: cyclo-DOPA 5-glucoside glucuronosyltransferase has been detected in crude extracts from purple petals of feather cockscombs (Celosia cristata). The enzyme added glucuronic acid to 5-O-glucosylated cyclo-Dopa forming the corresponding glucuronosyl derivative. It has been demonstrated that the glucuronosyltransferase did not accept betanidin glucoside indicating that the glucuronic acid moity of amaranthin is introduced at the cyclo-Dopa glucoside step, i.e. before the condensation with betalamic acid takes place.
14. H+ + cyclo-dopa glucuronosyl glucoside + betalamate => amaranthin + H2O (spontaneous)
15. amaranthin + 1-O-feruloyl-β-D-glucose => celosianin II + D-glucopyranose (EC 2.3.1)
   enzyme: 1-O-hydroxycinnamoyl-β-glucose: amaranthin O-hydroxycinnamoyl transferase [Oxybasis rubra], gene not recorded. Note: The enzyme catalyzing the transfer of hydroxycinnamic acids to amaranthin to form either celosianin I (4-coumaroylamaranthin) or celosianin II (feruloylamaranthin), i.e. 1-O-hydroxycinnamoyl-β-glucose:amaranthin O-hydroxycinnamoyl transferase (HCA-transferase) was isolated, purified and characterized from cell cultures of Chenopodium rubrum. HCA-transferase was rather specific for amaranthin (15S-configuration) and also accepted isoamaranthin (15S-configuration) with a 3 times lower effectivity but did not metabolize related compounds such as betanidin or gomphrenin I indicating the importance of the glucuronic acid component of amaranthin for that reaction. The enzyme activity could be demonstrated in a number of families of the order Caryophyllales.
16. amaranthin + 1-O-(4-coumaroyl)-β-D-glucose => celosianin I + D-glucopyranose (EC 2.3.1)
   enzyme: 1-O-hydroxycinnamoyl-β-glucose:amaranthin O-hydroxycinnamoyl transferase [Oxybasis rubra], gene not recorded. Note: The enzyme catalyzing the transfer of hydroxycinnamic acids to amaranthin to form either celosianin I (4-coumaroylamaranthin) or celosianin II (feruloylamaranthin), i.e. 1-O-hydroxycinnamoyl-β-glucose:amaranthin O-hydroxycinnamoyl transferase (HCA-transferase) was isolated, purified and characterized from cell cultures of Chenopodium rubrum. HCA-transferase was rather specific for amaranthin (15S-configuration) and also accepted isoamaranthin (15S-configuration) with a 3 times lower effectivity but did not metabolize related compounds such as betanidin or gomphrenin I indicating the importance of the glucuronic acid component of amaranthin for that reaction. The enzyme activity could be demonstrated in a number of families of the order Caryophyllales.
   follows step 14
17. 2 L-tyrosine + dioxygen => 2 L-dopa
   no enzyme is linked to this step in the database
18. 2 L-dopa + dioxygen => 2 dopaquinone + 2 H2O (EC 1.10.3)
   no enzyme is linked to this step in the database
19. dopaquinone => H+ + leucodopachrome (spontaneous)
20. UDP-α-D-glucose + leucodopachrome => H+ + cyclo-dopa 5-O-glucoside + UDP (EC 2.4.1)
   enzyme: UDPG:cyclo-DOPA 5-O-glucosyltransferase [Celosia cristata], encoded by cDOPA5GT; evidence: PMID 15695438. Note: The cDNA encoding UDPG:cyclo-DOPA 5-O-glucosyltransferase (cDOPA5GT) has been isolated from Celosia cristata. Its molecular function to glucosylate the 5-O-ring position of cyclo-DOPA has been demonstrated as recombinant protein in E. coli. UDPG:cyclo-DOPA 5-O-glucosyltransferase exhibited a narrow substrate specificity towards cyclo-Dopa, other structurally similar substrates such as tyrosine, DOPA and dopamine were not glucosylated. However, the cDOPA5GT of Celosia cristata glucosylated quercetin and cyanidin, hence being somewhat less specific than its counterpart in Mirabilis jalapa.
   enzyme: UDPG:cyclo-DOPA 5-O-glucosyltransferase [Mirabilis jalapa], encoded by cDOPA5GT; evidence: PMID 15695438, 15196939. Note: The cDNA encoding UDPG:cyclo-DOPA 5-O-glucosyltransferase (cDOPA5GT) has been isolated from Mirabilis jalapa. Its molecular function to glucosylate the 5-O-ring position of cyclo-DOPA has been demonstrated both as recombinant protein in E. coli and in crude extracts obtained from petals of Mirabilis jalapa. Besides UDP-glucose only UDP-galactose (25%) was accepted as sugar donor. UDPG:cyclo-DOPA 5-O-glucosyltransferase exhibited a narrow substrate specificity towards cyclo-Dopa, other structurally similar substrates such as tyrosine, DOPA, dopamine, quercetin and cyaniding were not glucosylated. Transcript levels of cDOPA5GT have been found primarily in petals and to some small extend in stems and leaves being in accordance with the detected corresponding enzyme activities.
21. H+ + cyclo-dopa 5-O-glucoside + betalamate => betanin + H2O (spontaneous)
22. H+ + leucodopachrome + betalamate => betanidin + H2O (spontaneous)
   follows step 19
23. UDP-α-D-glucose + betanidin => H+ + gomphrenin I + UDP (EC 2.4.1)
   enzyme: betanidin 6-O-glucosyltransferase [Cleretum bellidiforme], encoded by 6-GT; inhibited by diethylpyrocarbonate, 4,4'-diisothiocyanostilbene-2,2'-disulfonate, quercetin (competitive), p-chloromercuriphenylsulfonate, Cu2+; evidence: PMID 11855654, 9431682. Note: The cDNA encoding betanidin 6-O-glucosyltransferase (B6-GT) has been identified and isolated from Dorotheanthus bellidiformis. The monomeric enzyme catalyzes the regiospecific glucosylation of betanidin to gomphrenin I (betanidin 6-O-β-glucoside). The molecular function of the enzyme has been confirmed through the biochemical characterization of the purified plant enzyme. Betanidin 6-O-glucosyltransferase expressed the highest affinity towards betanidin following a sequentiell bi-bi reaction mechanism but also glucosylated flavonoids having an hydroxyl group (3-O-position) in the flavonoid C-ring, e.g. cyanidin and quercetin with high efficiency. Interestingly, the enzyme has only 19% amino acid sequence identity with betanidin 5-O-glucosyltransferase despite the very similar substrate specificity. It has been discussed that betanidin 6-O-glucosyltransferase may have been developed from flavonoid 3-O-glucosyltransferases which is supported by significant sequence identity with corresponding enzymes in other plants.
24. UDP-α-D-glucose + betanidin => H+ + betanin + UDP (EC 2.4.1)
   enzyme: betanidin 5-O-glucosyltransferase [Cleretum bellidiforme], encoded by 5-GT; inhibited by p-chloromercuriphenylsulfonate, quercetin (competitive), 4,4'-diisothiocyanostilbene-2,2'-disulfonate, Cu2+; evidence: PMID 10504573, 9431682. Note: The cDNA encoding betanidin 5-O-glucosyltransferase (B5-GT) has been identified and isolated from Dorotheanthus bellidiformis. The monomeric enzyme catalyzes the regiospecific glucosylation of betanidin to betanin (betanidin 5-O-β-glucoside). The molecular function of the enzyme has been confirmed by recombinant expression of the protein in E. coli as well as the biochemical characterization of the purified plant enzyme. Betanidin 5-O-glucosyltransferase expressed the highest affinity towards betanidin following a sequentiell bi-bi reaction mechanism but also glucosylated flavonoids having an ortho-dihydroxyl group (4'-O-position) in the aromatic B-ring, e.g. quercetin with high efficiency. It has been discussed that betanidin 5-O-glucosyltransferase may have been developed from flavonoid 4'-O-glucosyltransferases which is supported by significant sequence identity with corresponding enzymes in other plants.
   follows step 22
25. 5,6,7,8-tetrahydrobiopterin + L-tyrosine + dioxygen => L-dopa + 4a-hydroxy-L-erythro-5,6,7,8-tetrahydrobiopterin (EC 1.14.16.2)
   enzyme: tyrosine hydroxylase [Portulaca grandiflora], gene not recorded; activated by Mn2+, Fe2+; inhibited by Zn2+, tropolone, Cu2+
26. L-dopa + dioxygen => H+ + 4,5-seco-dopa (EC 1.13.11.29)
   enzyme: 4,5-DOPA-dioxygenase [Portulaca grandiflora], encoded by DODA; evidence: PMID 14730069. Note: The cDNA encoding for a extradiol ring-opening DOPA-4,5-dioxygenase (DODA) has been identified in Portulaca grandiflora. The enzyme catalyzes the formation of 4,5-seco-DOPA which is, in a consecutive reaction, spontaneously converted to the chromophore betalamic acid necessary for the building of violet betanidin and betacyanins. Its molecular function was confirmed by functional complementation of the betalain biosynthesis in white petals of Portulaca grandiflora lacking the 4,5-DOPA-dioyxygenase activity. The enzyme expressed a specific 4,5-ring-cleavage activity but its biochemical characterization remains to be accomplished. DOPA-4,5-dioxygenase in Portulaca grandiflora differs structurally and functionally from the corresponding enzyme characterized in fungi indicating a case of convergent evolution of this enzyme.
27. 4,5-seco-dopa => H+ + betalamate + H2O (spontaneous)

Genes (6): TYDC2, TYDC1, cDOPA5GT, 6-GT, 5-GT, DODA

This is the pathway superpathway of betalain biosynthesis

Identifier: PWY-5405
Pathway class: Betalaine Alkaloid Biosynthesis
Sub-pathways: betacyanin biosynthesis (via dopamine); betaxanthin biosynthesis; betaxanthin biosynthesis (via dopamine); betaxanthin biosynthesis (via dopaxanthin); amaranthin biosynthesis; betacyanin biosynthesis; betalamic acid biosynthesis
Expected taxonomic range: Caryophyllales; Fungi
References: PMID 16212790, 12620337, 16669781, 10198080, 10504573, 11855654, 16247652, 7929401, 12242361, 16277424, 15805475, 15968512, 14730069

Summary:
General background: Betalains are water-soluble, chromo-alkaloid pigments that replace the anthocyanins in most families of the Caryophyllales order [PMID 16212790]. The two subclasses of betalains, i.e. betacyanins and betaxanthins dominate that order and provide violet and yellow cues to flowers, fruits and vegetative tissues, respectively [PMID 12620337] [PMID 16669781]. The red to violet betacyanins are the result of the condensation of betalamic acid (betalamic acid biosynthesis) and cyclo-DOPA to form the aglycon betanidin from which the big majority of natural betacyanins derive (compare betacyanin biosynthesis (via dopamine)). The violet color of betacyanins is based on the observed shift to the corresponding absorbance maximum (λmax 534-554 nm) of the aromatic structure after that condensation. In general, the majority of betacyanins are derived from cyclo-DOPA (betacyanin biosynthesis). However, there are few exceptions that have demonstrated the alternative route of betacyanins derived from the catecholamine dopamine such as 2-descarboxybetanidin and derivatives thereof [PMID 10198080]. Amaranthin belongs to and is the eponym for a major subgroup of betacyanins (see betacyanin biosynthesis) that have mostly been identified in the amaranth family. Only betacyanins contain a glucose moiety that may be further furnished with other molecules such as malonylate and hydroxycinnamic acids. Betaxanthins represent another subclass of betalains. These pigments are biosynthesized by the condensation of betalamic acid (betalamic acid biosynthesis) and amino acids/amines forming a Schiff-base that causes the yellow to orange colors (λmax 470-486 nm). Those pigments have also been identified in a restricted number of basidiomycetes such as in the genera Amanita and Hygrocybe. No betacyanin pigments have been found in those fungi but the biosynthesis of several betaxanthin compounds along with other derivatives of betalamic acid such as muscaflavin and muscapurpurin has been confirmed. However, their physiological role in fungi remains completely unknown [PMID 12620337]. About the pathway: The central intermediate for both betacyanin (betacyanin biosynthesis) and betaxanthin biosynthesis (betaxanthin biosynthesis (via dopaxanthin), betaxanthin biosynthesis (via dopamine), betaxanthin biosynthesis) is betalamic acid which derives from 3,4-dihydroxy-L-phenylalanine (DOPA). The key-enzyme, i.e. the extradiol ring-opening DOPA-4,5-dioxygenase (DODA) catalyzes the formation of 4,5-seco-DOPA in plants which is, in a consecutive reaction, spontaneously converted to the chromophore betalamic acid [PMID 14730069]. The decisive step in both subclasses to form the corresponding betacyanin- and betaxanthin compounds is a non-enzymatic condensation of betalamic acid with either cyclo-DOPA and derivatives or amino acids/amines, respectively [PMID 10198080]. Betacyanin DOPA may be synthesized through two different pathways from L-tyrosine involving either a bifunctional tyrosinase or a tyrosine hydroxylase that requires pteridin cofactors for its activity, the latter representing a new enzyme reported for this reaction. The observed diversity of betacyanin structures is due to the frequently observed acylation and glucosylation of the aglycone betanidin. The glucosylation of betanidin takes place in a regiospecific way resulting in either the production of betanin (via betanidin 5-O-glucosyltransferase) [PMID 10504573] or e.g. gomphrenin I (via betanidin 6-O-glucosyltransferase) [PMID 11855654]. One crucial intermediate in this biosynthesis is cyclo-DOPA that is also a precursor for the further furnishing of betalains. The glucosylated cyclo-DOPA is further metabolized by a rather specific UDP-glucuronic acid: cyclo-DOPA 5-glucoside glucuronosyltransferase that adds glucuronic acid to the structure thus forming amaranthin [PMID 16247652]. Betaxanthin It has been demonstrated that the conjugation of a broad variety of amino acids (see betaxanthin biosynthesis (via dopaxanthin)) and amino acid derivatives (e.g. 3-methoxytyramine) with betalamic acid results in the corresponding betaxanthins. The first enzymatic step in the pathway is the decarboxylation of aromatic amino acids such as tyrosine or DOPA to form the corresponding amines tyramine and dopamine, respectively [PMID 7929401] [PMID 12242361]. Tyrosinases have also been described as capable to use certain betaxanthins [PMID 16277424] as substrates for further metabolization. From those results, an alternative pathway has been proposed for the formation of betanidin which involves a tyrosinase activity that converts dopaxanthin into dopaxanthinquinone. Dopaxanthinquinone is than spontaneously cyclisized into betanidin [PMID 15805475]. A similar approach has been undertaken to delineate alternative metabolism for the formation of 2-descarboxy-betanidin (compare betacyanin biosynthesis (via dopamine)) by acting of those tyrosinases on the amine-derived intermediates such as dopamine-betaxanthin to produce the corresponding quinone [PMID 15968512].
